EC 4.6.1.18, pancreatic ribonuclease (SABIO-RK enzyme)
Other names: RNase; RNase I; RNase A; pancreatic RNase; ribonuclease I; endoribonuclease I; ribonucleic phosphatase; alkaline ribonuclease; ribonuclease; gene S glycoproteins; Ceratitis capitata alkaline ribonuclease; SLSG glycoproteins; gene S locus-specific glycoproteins; S-genotype-asssocd. glycoproteins; ribonucleate 3'-pyrimidino-oligonucleotidohydrolase
Class: Lyases > Phosphorus-oxygen lyases > Phosphorus-oxygen lyases

Reactions measured:
- H2O + 2',3'-Cyclic UMP <-> Uridine 3'-phosphate
- H2O + 2',3'-Cyclic CMP <-> Cytidine 3'-phosphate
- H2O + Uridine monophosphate-uridine <-> Uridine + Uridine 3'-phosphate
- H2O + Uridine monophosphate-cytidine <-> Cytidine + Uridine 3'-phosphate
- H2O + Uridine monophosphate-guanosine <-> Uridine 3'-phosphate + Guanosine
- H2O + Cytidine monophosphate-guanosine <-> Cytidine 3'-phosphate + Guanosine
- H2O + Cytidine monophosphate-adenine <-> Adenosine + Cytidine 3'-phosphate
- H2O + Cytidine monophosphate-cytidine <-> Cytidine + Cytidine 3'-phosphate
- H2O + Cytidine monophosphate-uridine <-> Uridine + Cytidine 3'-phosphate
- H2O + Uridine monophosphate-adenine <-> Adenosine + Uridine 3'-phosphate
- H2O + 6'-Carboxyfluorescein-dArUdAdA-6-carboxytetramethylrhodamine <-> 2'-dAdA-6-Carboxytetramethylrhodamine + 6-Carboxyfluorescein-dArU-3'-phosphate
- H2O + 6'-Carboxyfluorescein-dArCdAdA-6-carboxytetramethylrhodamine <-> 2'-dAdA-6-Carboxytetramethylrhodamine + 6-Carboxyfluorescein-dArC-3'-phosphate
- H2O + Cytidylyl-(3',5')-adenosine <-> CMP + Adenosine
- H2O + Uridylyl-(3'-5')-adenosine <-> UMP + Adenosine